# Hydrocotarnine hydrochloride
KEGG compound C13534

## Properties
- Formula: C12H15NO3. HCl
- Exact mass: 257.0819
- Mol weight: 257.71

## Cross-references
- CAS: 5985-55-7
- PubChem: 853901
- ChEBI: 79397
- NIKKAJI: J1.412.670H
